5'-deoxyadenosine degradation I (MetaCyc pathway; reactions matched in BKMS-react)

1. 5'-deoxyadenosine + phosphate = 5-deoxy-alpha-D-ribose 1-phosphate + adenine
   enzyme: S-methyl-5'-thioadenosine phosphorylase (EC 2.4.2.28) [Homo sapiens LACC1, MTAP; Mus musculus Lacc1, Mtap; Saccharomyces cerevisiae S288C MEU1; Escherichia coli K-12 pgeF]
   note: natural substrates
   ids: MetaCyc RXN-14304
2. 5-deoxy-alpha-D-ribose 1-phosphate = 5-deoxy-D-ribulose 1-phosphate
   enzyme: S-methyl-5-thioribose-1-phosphate isomerase (EC 5.3.1.23) [Homo sapiens MRI1; Mus musculus Mri1; Saccharomyces cerevisiae S288C MRI1; Arabidopsis thaliana At2g05830; Bacillus subtilis subsp. subtilis str. 168 mtnA]
   note: natural substrates
   ids: MetaCyc RXN-21315
3. 5-Deoxy-D-ribulose 1-phosphate <=> Glycerone phosphate + Acetaldehyde
   enzyme: 5-deoxyribulose 1-phosphate aldolase (EC 4.1.2.62)
   note: natural substrates
   ids: MetaCyc RXN-21316; BRENDA BR53088
Gene names in square brackets are Swiss-Prot proteins with that EC number.